Reaction: H2O + 4-Isopropenyl-2-oxy-cyclohexanecarboxyl-CoA <-> 3-Isopropenylpimelyl-CoA (SABIO-RK)